MNXR185268: reaction in the MetaNetX namespace

Reaction: a proteinogenic amino acid (MNXM1075) + Peptides-holder (MNXM1091371) = Exoaminopeptidase-Substrates (MNXM1091370) + H2O (WATER)
Not balanced or not checked.

The same reaction in each source database:
- ModelSEED rxn43614: H2O + Exoaminopeptidase-Substrates = H+ + Amino-Acids-20 + Peptides-holder
